ModelSEED biochemistry: compounds

Oxetacaine (cpd09237): formula C28H41N3O3, charge 0, mass 467.0; SMILES CN(C(=O)CN(CCO)CC(=O)N(C)C(C)(C)Cc1ccccc1)C(C)(C)Cc1ccccc1; InChIKey FTLDJPRFCGDUFH-UHFFFAOYSA-N; synonyms Oxethazaine; KEGG C12552
Potassium acetate (cpd09238): formula C2H3KO2, charge 0, mass 59.0; SMILES CC(=O)[O-].[K+]; InChIKey SCVFZCLFOSHCOH-UHFFFAOYSA-M; KEGG C12554
Cefepime hydrochloride (cpd09239): formula C19H26Cl2N6O6S2, charge -2, mass 481.0; SMILES CO/N=C(\C(=O)N[C@@H]1C(=O)N2C(C(=O)[O-])=C(C[N+]3(C)CCCC3)CS[C@H]12)c1csc(N)n1.O.[Cl-].[Cl-]; InChIKey LRAJHPGSGBRUJN-OMIVUECESA-L; synonyms Cefepime dihydrochloride; KEGG C12557
Saquinavir mesilate (cpd09240): formula C39H54N6O8S, charge 0, mass 765.0; SMILES CC(C)(C)NC(=O)[C@@H]1C[C@@H]2CCCC[C@@H]2C[NH+]1C[C@@H](O)[C@H](Cc1ccccc1)NC(=O)[C@H](CC(N)=O)NC(=O)c1ccc2ccccc2n1.CS(=O)(=O)[O-]; InChIKey IRHXGOXEBNJUSN-YOXDLBRISA-N; synonyms Saquinavir mesylate; KEGG C12560
Aripiprazole (cpd09241): formula C23H28Cl2N3O2, charge 1, mass 447.0; SMILES O=C1CCc2ccc(OCCCC[NH+]3CCN(c4cccc(Cl)c4Cl)CC3)cc2N1; InChIKey CEUORZQYGODEFX-UHFFFAOYSA-O; KEGG C12564
Magnesium oxide (cpd09242): formula H2MgO, charge 2, mass 41.0; SMILES O.[Mg+2]; InChIKey SIERWFVYDSKSDJ-UHFFFAOYSA-N; KEGG C12567
Potassium hydroxide (cpd09243): formula H2KO, charge 1, mass 56.0; SMILES O.[K+]; InChIKey KWYUFKZDYYNOTN-UHFFFAOYSA-N; KEGG C12568
Sodium hydroxide (cpd09244): formula H2NaO, charge 1, mass 18.0; SMILES O.[Na+]; InChIKey HEMHJVSKTPXQMS-UHFFFAOYSA-N; KEGG C12569
Pheniramine maleate (cpd09245): formula C20H23N2O4, charge -1, mass 354.0; SMILES C[NH+](C)CCC(c1ccccc1)c1ccccn1.O=C([O-])/C=C\C(=O)[O-]; InChIKey SSOXZAQUVINQSA-BTJKTKAUSA-M; KEGG C12574
Pheneturide (cpd09246): formula C11H14N2O2, charge 0, mass 206.0; SMILES CCC(C(=O)NC(N)=O)c1ccccc1; InChIKey AJOQSQHYDOFIOX-UHFFFAOYSA-N; synonyms Ethylphenacemide; KEGG C12590
Emtricitabine (cpd09247): formula C8H10FN3O3S, charge 0, mass 247.0; SMILES Nc1nc(=O)n([C@@H]2CS[C@H](CO)O2)cc1F; InChIKey XQSPYNMVSIKCOC-NTSWFWBYSA-N; KEGG C12599
Phenol red (cpd09248): formula C19H14O5S, charge 0, mass 354.0; SMILES O=S1(=O)OC(c2ccc(O)cc2)(c2ccc(O)cc2)c2ccccc21; InChIKey BELBBZDIHDAJOR-UHFFFAOYSA-N; synonyms Phenolsulfonphthalein; KEGG C12600
Sodium bicarbonate (cpd09249): formula CHNaO3, charge 0, mass 23.0; SMILES O=C([O-])O.[Na+]; InChIKey UIIMBOGNXHQVGW-UHFFFAOYSA-M; synonyms Sodium hydrogencarbonate; KEGG C12603
Novobiocin sodium (cpd09250): formula C31H35N2NaO11, charge 0, mass 23.0; SMILES CO[C@@H]1[C@@H](OC(N)=O)[C@@H](O)[C@H](Oc2ccc3c(=O)c(NC(=O)c4ccc(O)c(CC=C(C)C)c4)c([O-])oc3c2C)OC1(C)C.[Na+]; InChIKey BCVYMKNSUUMMRG-RNROJPEYSA-M; KEGG C12609
Sulfalene (cpd09251): formula C11H11N4O3S, charge -1, mass 279.0; SMILES COc1nccnc1[N-]S(=O)(=O)c1ccc(N)cc1; InChIKey NMSAZOUOBFMJFG-UHFFFAOYSA-N; synonyms Sulfamethopyrazine; KEGG C12616
Rhoifolin (cpd09258): formula C27H30O14, charge 0, mass 578.0; SMILES C[C@@H]1O[C@@H](O[C@H]2[C@H](Oc3cc(O)c4c(=O)cc(-c5ccc(O)cc5)oc4c3)O[C@H](CO)[C@@H](O)[C@@H]2O)[C@H](O)[C@H](O)[C@H]1O; InChIKey RPMNUQRUHXIGHK-PYXJVEIZSA-N; synonyms 5-hydroxy-2-(4-hydroxyphenyl)-4-oxo-4H-chromen-7-yl 2-O-(-L-rhamnopyranosyl)-beta-D-glucopyranoside; 7-((2-O-(6-Deoxy-alpha-L-mannopyranosyl)-beta-D-glucopyranosyl)oxy)-5-hydroxy-2-(4-hydroxyphenyl)-4H-benzopyran-4-one; Apigenin 7-O-neohesperidoside; Rhoifoloside; apigenin 7-O-neohesperidoside; rhoifoloside; KEGG C12627; MetaCyc APIGENIN-7-O-NEOHESPERIDOSIDE; reaction: UDP-L-rhamnose + Cosmetin <=> UDP + H+ + Rhoifolin (rxn04641)
Isoswertisin 2''-rhamnoside (cpd09260): formula C28H32O14, charge 0, mass 592.0; SMILES COc1cc(O)c2c(=O)cc(-c3ccc(O)cc3)oc2c1[C@@H]1O[C@H](CO)[C@@H](O)[C@H](O)[C@H]1O[C@H]1O[C@@H](C)[C@H](O)[C@@H](O)[C@H]1O; InChIKey HFUYHHROXLKXRR-FKTIEMRLSA-N; synonyms (1S)-1,5-anhydro-2-O-(6-deoxy-beta-L-mannopyranosyl)-1-[2-(4-hydroxyphenyl)-7-methoxy-5-oxido-4-oxo-4H-chromen-8-yl]-D-glucitol; 2''-O-Rhamnosylisoswertisin; 7-O-Methylvitexin 2''-O-beta-L-rhamnoside; 7-O-methylvitexin 2''-O-beta-L-rhamnoside; KEGG C12629; MetaCyc 7-O-METHYLVITEXIN-2-O-B-L-RHAMNOSIDE; ChEBI 78640; reaction: S-Adenosyl-L-methionine + Vitexin 2''-rhamnoside <=> S-Adenosyl-homocysteine + Isoswertisin 2''-rhamnoside (rxn04639)
Scolymoside (cpd09261): formula C27H30O15, charge 0, mass 594.0; SMILES C[C@@H]1O[C@@H](O[C@H]2[C@H](Oc3cc(O)c4c(=O)cc(-c5ccc(O)c(O)c5)oc4c3)O[C@H](CO)[C@@H](O)[C@@H]2O)[C@H](O)[C@H](O)[C@H]1O; InChIKey SHPPXMGVUDNKLV-KMFFXDMSSA-N; synonyms Luteolin 7-O-neohesperidoside; Veronicastroside; luteolin 7-O-neohesperidoside; luteolin-7-rutinoside; KEGG C12630; MetaCyc LUTEOLIN-7-O-NEOHESPERIDOSIDE; reaction: UDP-L-rhamnose + Luteolin 7-O-glucoside => UDP + 2 H+ + Scolymoside (rxn04644)
Kaempferol 3-O-[6-(4-coumaroyl)-beta-D-glucosyl-(1->2)-beta-D-glucosyl-(1->2)- beta-D-glucoside] (cpd09267): formula C42H45O23, charge -1, mass 918.0; SMILES O=C(/C=C/c1ccc(O)cc1)OC[C@H]1O[C@@H](O[C@H]2[C@H](O[C@H]3[C@H](Oc4c(-c5ccc(O)cc5)oc5cc([O-])cc(O)c5c4=O)O[C@H](CO)[C@@H](O)[C@@H]3O)O[C@H](CO)[C@@H](O)[C@@H]2O)[C@H](O)[C@@H](O)[C@@H]1O; InChIKey LFLDSGWMOQHQIG-WRICPQPISA-M; synonyms Kaempferol 3-O-[6-(4-coumaroyl)-beta-D-glucosyl-(1->2)-beta-D-glucosyl-(1->2)-beta-D-glucoside]; KEGG C12636; reaction: 4-Coumaroyl-CoA + Kaempferol 3-sophorotrioside <=> CoA + Kaempferol 3-O-[6-(4-coumaroyl)-beta-D-glucosyl-(1->2)-beta-D-glucosyl-(1->2)- beta-D-glucoside] (rxn04621)
Quercetin 3-O-[beta-D-xylosyl-(1->2)-beta-D-glucoside] (cpd09268): formula C26H26O16, charge -2, mass 596.0; SMILES O=c1c(O[C@@H]2O[C@H](CO)[C@@H](O)[C@H](O)[C@H]2O[C@@H]2OC[C@@H](O)[C@H](O)[C@H]2O)c(-c2ccc(O)c(O)c2)oc2cc([O-])cc([O-])c12; InChIKey NKFZLEYLWAFYEH-CJNLAGEVSA-L; KEGG C12637; reaction: UDP-xylose + Isotrifoliin <=> UDP + H+ + Quercetin 3-O-[beta-D-xylosyl-(1->2)-beta-D-glucoside] (rxn04629)
Quercimeritrin (cpd09270): formula C21H19O12, charge -1, mass 463.0; reaction: UDP-glucose + Quercetin <=> UDP + 2 H+ + Quercimeritrin (rxn04625)
Cyanidin 3-O-rutinoside 5-O-beta-D-glucoside (cpd09277): formula C33H40O20, charge 0, mass 755.0; SMILES C[C@@H]1O[C@@H](OC[C@H]2O[C@@H](Oc3cc4c(O[C@@H]5O[C@H](CO)[C@@H](O)[C@H](O)[C@H]5O)cc([O-])cc4[o+]c3-c3ccc(O)c(O)c3)[C@H](O)[C@@H](O)[C@@H]2O)[C@H](O)[C@H](O)[C@H]1O; InChIKey DFJZNAHUOVEDQB-HWKLKBEVSA-N; synonyms 3-{[6-O-(6-deoxy-alpha-L-mannopyranosyl)-beta-D-glucopyranosyl]oxy}-5-[(2,4-dideoxy-2,4-dimethyl-beta-D-glucopyranosyl)oxy]-2-(3,4-dihydroxyphenyl)chromenium-7-olate; Cyanidin 3-rutinoside 5-glucoside; a cyanidin-3-O-rutinoside-5-O-beta-D-glucoside; cyanidin 3-rutinoside-5-glucoside; cyanidin-3-O-rutinoside-5-O-beta-D-glucoside; KEGG C12646; MetaCyc CPD-15002; ChEBI 57830; reaction: UDP-glucose + Cyanidin 3-O-rutinoside => UDP + H+ + Cyanidin 3-O-rutinoside 5-O-beta-D-glucoside (rxn04634)
Salvianin (cpd09278): formula C42H38O24, charge -2, mass 925.0; SMILES O=C1C=CC(=C2Oc3cc(O)cc(O[C@@H]4O[C@H](COC(=O)CC(=O)[O-])[C@@H](OC(=O)CC(=O)[O-])[C@H](O)[C@H]4O)c3C=C2O[C@@H]2O[C@H](C[O+]=C([O-])C=Cc3ccc(O)c(O)c3)[C@@H](O)[C@H](O)[C@H]2O)C=C1; InChIKey PJBHNEIXNNZROX-QBMVVDGVSA-L; synonyms 3-({6-O-[(2E)-3-(3,4-dihydroxyphenyl)prop-2-enoyl]-beta-D-glucopyranosyl}oxy)-2-(4-hydroxyphenyl)-7-oxidochromenium-5-yl 4,6-bis-O-(carboxylatoacetyl)-beta-D-glucopyranoside; pelargonidin 3-O-(6-caffeoyl-beta-D-glucoside) 5-O--(4,6-di-O-malonyl-beta-D-glucoside); KEGG C12647; MetaCyc CPD-7142; ChEBI 71606; reaction: Malonyl-CoA + Monodemalonylsalvianin <=> CoA + Salvianin (rxn04615)
Citric acid monohydrate (cpd09279): formula C6H7O8, charge -3, mass 189.0; SMILES O.O=C([O-])CC(O)(CC(=O)[O-])C(=O)[O-]; InChIKey YASYEJJMZJALEJ-UHFFFAOYSA-K; KEGG C12649; MetaCyc CPD0-2621
Phenylpropanolamine hydrochloride (cpd09281): formula C9H13NO, charge 0, mass 151.0
Paramethasone acetate (cpd09282): formula C24H31FO6, charge 0, mass 434.0; SMILES CC(=O)OCC(=O)[C@@]1(O)[C@H](C)C[C@H]2[C@@H]3C[C@H](F)C4=CC(=O)C=C[C@]4(C)[C@H]3[C@@H](O)C[C@@]21C; InChIKey HYRKAAMZBDSJFJ-LFDBJOOHSA-N; KEGG C12656
Pantethine (cpd09283): formula C22H42N4O8S2, charge 0, mass 554.0; SMILES CC(C)(CO)C(O)C(=O)NCCC(=O)NCCSSCCNC(=O)CCNC(=O)C(O)C(C)(C)CO; InChIKey DJWYOLJPSHDSAL-UHFFFAOYSA-N; KEGG C12661; reaction: GSH + Pantethine => Oxidized glutathione + Pantetheine (rxn38698)
Josamycin (cpd09284): formula C42H70NO15, charge 1, mass 828.0; SMILES CO[C@@H]1[C@@H](O[C@@H]2O[C@H](C)[C@@H](O[C@H]3C[C@@](C)(O)[C@@H](OC(=O)CC(C)C)[C@H](C)O3)[C@H]([NH+](C)C)[C@H]2O)[C@@H](CC=O)C[C@@H](C)[C@@H](O)/C=C/C=C/C[C@@H](C)OC(=O)C[C@H]1OC(C)=O; InChIKey XJSFLOJWULLJQS-NGVXBBESSA-O; synonyms Leucomycin A3; KEGG C12662; MetaCyc CPD-15942
Prednisolone sodium succinate (cpd09285): formula C25H32NaO8, charge -1, mass 23.0; SMILES C[C@]12C=CC(=O)C=C1CC[C@@H]1[C@@H]2[C@@H](O)C[C@@]2(C)[C@H]1CC[C@]2(O)C(=O)COC(=O)CCC(=O)[O-].[NaH2-]; InChIKey HLHQSPQPHMOTMP-FKIWUUNWSA-M; KEGG C12666
Quercetin 3-sophorotrioside (cpd09287): formula C33H38O22, charge -2, mass 788.0; SMILES O=c1c(O[C@@H]2O[C@H](CO)[C@@H](O)[C@H](O)[C@H]2O[C@@H]2O[C@H](CO)[C@@H](O)[C@H](O)[C@H]2O[C@@H]2O[C@H](CO)[C@@H](O)[C@H](O)[C@H]2O)c(-c2ccc(O)c(O)c2)oc2cc([O-])cc([O-])c12; InChIKey IQBMWEYFKNVACH-MEBVLIOMSA-L; synonyms Quercetin 3-O-beta-D-glucosyl-(1->2)-beta-D-glucosyl-(1->2)-beta-D-glucoside; quercetin 3-O-beta-D-glucosyl-(1->2)-glucosyl-(1->2)-beta-D-glucoside; quercetin triglucoside; KEGG C12668; MetaCyc CPD-14850; reaction: UDP-glucose + QUOSP <=> UDP + H+ + Quercetin 3-sophorotrioside (rxn04628)
Benzylhydrochlorothiazide (cpd09289): formula C14H14ClN3O4S2, charge 0, mass 387.0; SMILES NS(=O)(=O)c1cc2c(cc1Cl)NC(Cc1ccccc1)NS2(=O)=O; InChIKey BWSSMIJUDVUASQ-UHFFFAOYSA-N; KEGG C12675
Acrinol (cpd09290): formula C18H21N3O4, charge 0, mass 342.0; SMILES CC(O)C(=O)[O-].CCOc1ccc2[nH+]c3cc(N)ccc3c(N)c2c1; InChIKey IYLLULUTZPKQBW-UHFFFAOYSA-N; synonyms Ethacridine lactate; KEGG C12677
Floxacillin sodium (cpd09291): formula C19H16ClFN3O5S, charge -1, mass 452.0; synonyms Flucloxacillin sodium
Berberine chloride (cpd09292): formula C20H18ClNO4, charge 0, mass 35.0; SMILES COc1ccc2cc3[n+](cc2c1OC)CCc1cc2c(cc1-3)OCO2.[Cl-]; InChIKey VKJGBAJNNALVAV-UHFFFAOYSA-M; KEGG C12679
Cyclothiazide (cpd09294): formula C14H16ClN3O4S2, charge 0, mass 389.0; SMILES NS(=O)(=O)c1cc2c(cc1Cl)NC(C1CC3C=CC1C3)NS2(=O)=O; InChIKey BOCUKUHCLICSIY-UHFFFAOYSA-N; KEGG C12685
Cefacetrile sodium (cpd09295): formula C13H11N3NaO6S, charge -1, mass 23.0; SMILES CC(=O)OCC1=C(C(=O)[O-])N2C(=O)[C@@H](N=C([O-])CC#N)[C@H]2SC1.[Na+]; InChIKey GXCRUTWHNMMJEK-WYUVZMMLSA-L; synonyms Cephacetrile sodium; KEGG C12691
Carindacillin sodium (cpd09296): formula C26H24N2NaO6S, charge -1, mass 23.0; SMILES CC1(C)S[C@@H]2[C@H](N=C([O-])C(C(=O)Oc3ccc4c(c3)CCC4)c3ccccc3)C(=O)N2[C@H]1C(=O)[O-].[Na+]; InChIKey QFWPXOXWAUAYAB-XZVIDJSISA-L; synonyms Carbenicillin indanyl sodium; KEGG C12712
Dimefline hydrochloride (cpd09297): formula C20H22ClNO3, charge 0, mass 323.0; SMILES COc1ccc2c(=O)c(C)c(-c3ccccc3)oc2c1C[NH+](C)C.[Cl-]; InChIKey RCISIXJGNBXXPZ-UHFFFAOYSA-N; KEGG C12717
Ethynodiol diacetate (cpd09298): formula C24H32O4, charge 0, mass 384.0; SMILES C#C[C@]1(OC(C)=O)CC[C@H]2[C@@H]3CCC4=C[C@@H](OC(C)=O)CC[C@@H]4[C@H]3CC[C@@]21C; InChIKey ONKUMRGIYFNPJW-KIEAKMPYSA-N; KEGG C12724
Sulbutiamine (cpd09299): formula C32H46N8O6S2, charge 0, mass 702.0; SMILES C/C(=C(\CCOC(=O)C(C)C)SS/C(CCOC(=O)C(C)C)=C(/C)N(C=O)Cc1cnc(C)nc1N)N(C=O)Cc1cnc(C)nc1N; InChIKey CKHJPWQVLKHBIH-ZDSKVHJSSA-N; synonyms Bisibuthiamine; KEGG C12750
Troleandomycin (cpd09300): formula C41H68NO15, charge 1, mass 814.0; SMILES CO[C@H]1C[C@H](O[C@H]2[C@H](C)[C@@H](O[C@@H]3O[C@H](C)C[C@H]([NH+](C)C)[C@H]3OC(C)=O)[C@@H](C)C[C@@]3(CO3)C(=O)[C@H](C)[C@@H](OC(C)=O)[C@@H](C)[C@@H](C)OC(=O)[C@@H]2C)O[C@@H](C)[C@@H]1OC(C)=O; InChIKey LQCLVBQBTUVCEQ-QTFUVMRISA-O; synonyms Triacetyloleandomycin; KEGG C12753
Mequitazine (cpd09301): formula C20H23N2S, charge 1, mass 323.0; SMILES c1ccc2c(c1)Sc1ccccc1N2CC1C[NH+]2CCC1CC2; InChIKey HOKDBMAJZXIPGC-UHFFFAOYSA-O; KEGG C12755